Enalaprilat
Sus scrofa, Comparative Toxicogenomics Database, MeSH D015773

Enalaprilat results in decreased activity of protein modified form:
- AGT (PMID 7890486)

Enalaprilat results in increased activity of protein modified form:
- KNG1 (PMID 7890486)

Effects on cell and tissue processes:
- [deoxynivalenol affects regulation of cellular metabolic process] which results in decreased abundance of Enalaprilat, in Intestinal Mucosa, Cell Line (PMID 35307453)
